# GalR regulon

Organism: Aggregatibacter aphrophilus NJ8700
Source: RegPrecise 3
Regulator type: Transcription factor
Regulation mode: repressor
Size: 7 genes in 3 operons
Method: comparative genomics reconstruction; positions are relative to the first gene's start codon

Regulated operons:
Operon galR
  Sites: TTATGAAAACGATTACAAAA at -224 (score 5.7); AAAAGTAAGCGTTTTCAAAT at -76 (score 5.2)
  galR (NT05HA_1260): Transcriptional regulator for galactose utilization, LacI family
Operon galT-galK-galM
  Site: TTTTGTAATCGTTTTCATAA at -49 (score 6.3)
  galT (NT05HA_1259): Galactose-1-phosphate uridylyltransferase (EC 2.7.7.10)
  galK (NT05HA_1258): Galactokinase (EC 2.7.1.6)
  galM (NT05HA_1257): Aldose 1-epimerase (EC 5.1.3.3)
Operon mglB-mglA-mglC
  Site: AGATGTAATCGTTTTCATAA at -187 (score 6.2)
  mglB (NT05HA_1261): Galactose/methyl galactoside ABC transport system, D-galactose-binding periplasmic protein MglB (TC 3.A.1.2.3)
  mglA (NT05HA_1262): Galactose/methyl galactoside ABC transport system, ATP-binding protein MglA (EC 3.6.3.17)
  mglC (NT05HA_1263): Galactose/methyl galactoside ABC transporter, permease protein mglC (TC 3.A.1.2.3)

Biological process: Galactose utilization
Effector: Galactose
Regulator family: LacI
Regulator locus tag: NT05HA_1260
Regulog: GalR - Pasteurellales
